MNXR103086: Phosphatidic acid phosphatase (C18:2, C16:0)

Reaction: Diacylglycerol (homo sapiens, C18:2, C16:0) + phosphate = Phosphatidic acid (homo sapiens, C18:2, C16:0) + H2O
Not balanced or not checked.
Compounds:
- Diacylglycerol (homo sapiens, C18:2, C16:0) (MNXM146268; biggM:dag_hs_18_2_16_0)
- phosphate (MNXM9; chebi:43474), HO4P, charge -2, SMILES [H]OP(=O)([O-])[O-]
- Phosphatidic acid (homo sapiens, C18:2, C16:0) (MNXM147273; biggM:pa_hs_18_2_16_0)
- H2O (WATER; mnx:WATER), H2O, charge 0, SMILES [H]O[H]

The same reaction in each source database:
- BiGG PPAP_18_2_16_0 (Phosphatidic acid phosphatase (C18:2, C16:0)): Phosphate + Diacylglycerol (homo sapiens, C18:2, C16:0) = H2O H2O + Phosphatidic acid (homo sapiens, C18:2, C16:0)
